Antibody-Drug Conjugates for the Treatment of HER2-Positive Breast Cancer
Antibody-Drug Conjugates for the Treatment of HER2-Positive Breast Cancer. Mariana K. Najjar, et al. Genes (Basel). 2022 Nov;13(11):2065. PMC9691220, F1

Overview of the HER2 signaling pathway. Unlike the other EGFR family of receptors, HER2 does not bind to any known ligands. Instead, HER2 is activated following heterodimerization with other activated EGFR family of receptors or by heterodimerization with activated HER2 receptors. Receptor dimerization leads to the phosphorylation of tyrosine residues and resultant signal transduction. PI3K/AKT, RAS/MEK/MAPK, JAK/STAT, and PKC are the most common signaling pathways through which several downstream cascades are activated, promoting numerous effects, including cell proliferation, survival, differentiation, angiogenesis, and invasion. Moreover, activated PI3K/AKT also leads to the degradation of cell-cycle inhibitor p27Kip1 and thus promotes cell-cycle progression. EGF, Epidermal growth factor; HB-EGF, heparin-binding epidermal growth factor; TGF, tumor growth factor; NRG, neuregulin.
